Npffr1
Organism: Mus musculus

Ligands in cell-cell communication lists:
1. Npff (Pro-FMRFamide-related neuropeptide FF): listed by Baccin 2020, Cain 2020, CellChatDB v2, CellTalkDB, ConnectomeDB2025, LIANA mouse consensus, NicheNet v1, Skelly 2018, Yuzwa 2016; NPFF signalling; secreted signaling; KEGG: mmu04080; inferred from the human pair; secreted ligand; curators' verdict: not expressed; PMID 22709252, 11024015, 11481330, 12242085, 17011599, 12421602
2. Npvf (Pro-FMRFamide-related neuropeptide VF): listed by Baccin 2020, Cain 2020, CellChatDB v2, CellTalkDB, ConnectomeDB2025, LIANA mouse consensus, NicheNet v1, Skelly 2018; NPVF signalling; secreted signaling; inferred from the human pair; secreted ligand; curators' verdict: not expressed; PMID 29106375, 21945715, 11481330, 11024015, 12242085, 12421602, 17337079
3. Kiss1 (Metastasis-suppressor KiSS-1): listed by ConnectomeDB2025, NicheNet v1; inferred from the human pair; predicted; PMID 24900254
4. Qrfp (Orexigenic neuropeptide QRFP): listed by ConnectomeDB2025, NicheNet v1; inferred from the human pair; predicted; PMID 23911743
5. Agt (Angiotensinogen): listed by NicheNet v1; predicted
6. Anxa1 (Annexin A1): listed by NicheNet v1; predicted
7. App (Amyloid-beta precursor protein): listed by NicheNet v1; predicted
8. Avp (Vasopressin-neurophysin 2-copeptin): listed by NicheNet v1; predicted
9. Cck (Cholecystokinin): listed by NicheNet v1; predicted
10. Edn1 (Endothelin-1): listed by NicheNet v1; predicted
11. Edn2 (Endothelin-2): listed by NicheNet v1; predicted
12. Edn3 (Endothelin-3): listed by NicheNet v1; predicted
13. F2 (Prothrombin): listed by NicheNet v1; predicted
14. Gast (Gastrin): listed by NicheNet v1; predicted
15. Gcg (Pro-glucagon): listed by NicheNet v1; predicted
16. Ghrl (Appetite-regulating hormone): listed by NicheNet v1; predicted
17. Gnrh1 (Progonadoliberin-1): listed by NicheNet v1; predicted
18. Grp (Gastrin-releasing peptide): listed by NicheNet v1; predicted
19. Hcrt (Hypocretin neuropeptide precursor): listed by NicheNet v1; predicted
20. Kng1 (Kininogen-1): listed by NicheNet v1; predicted
21. NPAF: listed by Yuzwa 2016
22. NVPF: listed by Yuzwa 2016
23. Nmb (Neuromedin-B): listed by NicheNet v1; predicted
24. Nms (Neuromedin-S): listed by NicheNet v1; predicted
25. Nmu (Neuromedin-U): listed by NicheNet v1; predicted
26. Nps (Neuropeptide S): listed by NicheNet v1; predicted
27. Nts (Neurotensin/neuromedin N): listed by NicheNet v1; predicted
28. Oxt (Oxytocin-neurophysin 1): listed by NicheNet v1; predicted
29. Pmch (Pro-MCH): listed by NicheNet v1; predicted
30. Ppy (Pancreatic polypeptide prohormone): listed by NicheNet v1
31. Prlh: listed by ConnectomeDB2025; inferred from the human pair; PMID 23911743
32. Prok1 (Prokineticin-1): listed by NicheNet v1; predicted
33. Prok2 (Prokineticin-2): listed by NicheNet v1; predicted
34. Saa1 (Serum amyloid A-1 protein): listed by NicheNet v1; predicted
35. Tac1 (Protachykinin-1): listed by NicheNet v1; predicted
36. Tac2: listed by NicheNet v1; predicted
37. Trh (Pro-thyrotropin-releasing hormone): listed by NicheNet v1; predicted
38. Uts2 (Urotensin-2): listed by NicheNet v1; predicted
39. Uts2b (Urotensin-2B): listed by NicheNet v1; predicted
40. Xcl1 (Lymphotactin): listed by NicheNet v1; predicted